MNXR164001: nitrite reductase (cytochrome; ammonia-forming)

Reaction: nitrite (MNXM107) + 6 a reduced [NrfB protein] (MNXM1089862) + 8 H(+) (MNXM1) = 6 an oxidized [NrfB protein] (MNXM1089866) + NH4(+) (MNXM729302) + 2 H2O (WATER)
Mass and charge balanced.
Compounds:
- nitrite (MNXM107; chebi:16301), NO2, charge -1, SMILES O=N[O-]
- a reduced [NrfB protein] (MNXM1089862; metacycM:a-reduced-NrfB-protein), C34H32FeN4O4S2*2, charge -2, SMILES [*]SC(C)C1=C(C)C2=CC3=C(C(C)S[*])C(C)=C4C=C5C(C)=C(CCC(=O)[O-])C6=[N+]5[Fe-2]5(N7C(=CC1=[N+]25)C(C)=C(CCC(=O)[O-])C7=C6)N43
- H(+) (MNXM1; mnx:PROTON), H, charge 1, SMILES [H+]
- an oxidized [NrfB protein] (MNXM1089866; metacycM:an-oxidized-NrfB-protein), C34H32FeN4O4S2*2, charge -1, SMILES [*]SC(C)C1=C(C)C2=CC3=C(C(C)S[*])C(C)=C4C=C5C(C)=C(CCC(=O)[O-])C6=[N+]5[Fe-]5(N7C(=CC1=[N+]25)C(C)=C(CCC(=O)[O-])C7=C6)N43
- NH4(+) (MNXM729302; chebi:28938), H4N, charge 1, SMILES [H][N+]([H])([H])[H]
- H2O (WATER; mnx:WATER), H2O, charge 0, SMILES [H]O[H]
EC numbers: 1.7.2.2 (nitrite reductase (cytochrome; ammonia-forming))

The same reaction in each source database:
- MetaCyc RXN-18605: nitrite + 6 a reduced [NrfB protein] + 8 H+ => 2 H2O + 6 an oxidized [NrfB protein] + ammonium
